# UTF1 (undifferentiated embryonic cell transcription factor 1)

Organism: Homo sapiens
Source: CollecTRI2
Regulator class: transcription cofactor
Content: signed links from curated resources and from text mining of abstracts (ExTRI2); counts in brackets are statements of an increase or a decrease

Activated targets (5):
- DCTN6 (dynactin subunit 6): ExTRI2 (2 up, 0 down); PMID 23536577
- HSPA4 (heat shock protein family A (Hsp70) member 4): ExTRI2; PMID 10329418
- CDKN1B (cyclin dependent kinase inhibitor 1B): ExTRI2, TRRUST, NTNU Curated (5 up, 0 down); PMID 23536577
- SNORA73A (small nucleolar RNA, H/ACA box 73A): ExTRI2; PMID 10329418
- TCF3 (transcription factor 3): ExTRI2; PMID 9524124

Repressed targets (1):
- GFRA1 (GDNF family receptor alpha 1): ExTRI2; PMID 28827392

Targets with no sign in the literature, given a positive sign by the database's default rules (1):
- SMAD1 (SMAD family member 1): ExTRI2; PMID 30446626
